Relations of Homo sapiens DAP in PhosphoSitePlus, through Pathway Commons

DAP has its phosphorylation controlled by MTOR [PMID 16602700, 18452278, 18669648, 19276368, 19651622, 20068231 and 25 more].